δ-guaiene biosynthesis

Organisms with evidence: Aquilaria crassna, Gyrinops
Source: PlantCyc 17.0

Reaction steps:
1. (2E,6E)-farnesyl pyrophosphate => (+)-germacrene A + pyrophosphate (EC 4.2.3.23; RXN-11527)
   enzyme: δ-selinene synthase [Abies grandis], encoded by f-δsel1 (AG4); evidence: PMID 9442047. Note: δ-Selinene synthase is primarily involved in the biosynthesis of sesquiterpenes in Abies grandis (Grand Fir) but has been shown to produce a range of monoterpenes when incubated in the presence of geranyl diphosphate. Sesquiterpenes detected (in decreasing amounts): (+)-δ-selinene (25.3%), (E,E)-germacrene B (17.4%), guaia-6,9-diene (9.7%), germacrene A (6.7%), (+)-δ-amorphene (6.4%), germacrene C (3.4%), (-)-α-amorphene (2.7%), α-selinene (1.7%), (-)-β-caryophyllene (1.5%), (+)-δ-cadinene (1.4%), (Z,E)-germacrene B (1.3% tentative assignment), seli-3,7(11)-diene (1.2%), (-)-germacrene D (0.8%), α-humulene (0.7%), (S)-β-bisabolene (0.7%), sibirene (0.7%), α-guaiene (0.2%), (+)-α-cadinene (0.2%), α-ylangene (0.1%) and α-copaene (0.1%). Several additional unknown sesquiterpenes were detected in minor amounts (less than 1%). Monoterpenes detected (in decreasing amounts): (4S)-limonene (41.2%), (Z)-β-ocimene (22.4%), β-myrcene (15.1%), terpinolene (9.3%), (E)-β-ocimene (6.0%), α-terpinene (3.6%), γ-terpinene (2.4%) and several others detected in minor amounts (less than 1%).
   enzyme: germacrene A synthase [Abies grandis], encoded by f-δsel1 (AG4); evidence: PMID 9442047. Note: δ-Selinene synthase is primarily involved in the biosynthesis of sesquiterpenes in Abies grandis (Grand Fir) but has been shown to produce a range of monoterpenes when incubated in the presence of geranyl diphosphate. Sesquiterpenes detected (in decreasing amounts): (+)-δ-selinene (25.3%), (E,E)-germacrene B (17.4%), guaia-6,9-diene (9.7%), germacrene A (6.7%), (+)-δ-amorphene (6.4%), germacrene C (3.4%), (-)-α-amorphene (2.7%), α-selinene (1.7%), (-)-β-caryophyllene (1.5%), (+)-δ-cadinene (1.4%), (Z,E)-germacrene B (1.3% tentative assignment), seli-3,7(11)-diene (1.2%), (-)-germacrene D (0.8%), α-humulene (0.7%), (S)-β-bisabolene (0.7%), sibirene (0.7%), α-guaiene (0.2%), (+)-α-cadinene (0.2%), α-ylangene (0.1%) and α-copaene (0.1%). Several additional unknown sesquiterpenes were detected in minor amounts (less than 1%). Monoterpenes detected (in decreasing amounts): (4S)-limonene (41.2%), (Z)-β-ocimene (22.4%), β-myrcene (15.1%), terpinolene (9.3%), (E)-β-ocimene (6.0%), α-terpinene (3.6%), γ-terpinene (2.4%) and several others detected in minor amounts (less than 1%).
   enzyme: germacrene A synthase [Artemisia annua], encoded by GAS; evidence: PMID 16579958. Note: A cDNA clone was isolated from glandular trichomes of Artemisia annua. The cDNA was recombinantly expressed in E.coli the molecular weight of the protein was determined at 64.9 kDa. The protein was shown to catalyze the conversion of (2E,6E)-farnesyl pyrophosphate to germacrene A.
   enzyme: germacrene A synthase [Lactuca sativa], encoded by LTC2; evidence: PMID 12031443. Note: A cDNA clone was isolated from lettuce Lactuca sativa seedlings infected with the downy mildew fungus that causes Red spot. The cDNA was recombinantly expressed in E.coli and the molecular weight of the protein was determined at 64.3 kDa. The protein was shown to catalyze the conversion of (2E,6E)-farnesyl pyrophosphate to germacrene A. The induction of LTC2 along with LTC1 was shown to be in parallel with the accumulation of phytoalexin lettucin A in cotyledons after fungal infection. However, LTC1 and LTC2 exist as single copy genes and are not part of a large gene family.
   enzyme: germacrene A synthase [Cichorium intybus], encoded by CiGASlo; evidence: PMID 12011345. Note: A cDNA clone was isolated from taproots of Chicory Cichorium intybus. The cDNA was recombinantly expressed in E.coli and the molecular weight of the protein was determined at 67.1 kDa. The protein was shown to catalyze the conversion of (2E,6E)-farnesyl pyrophosphate to germacrene A. This gene has 583 amino acids and hence known as the long form (lo) of GAS in Chicory
   enzyme: germacrene A synthase [Pogostemon cablin], encoded by PatTpsCF2; evidence: PMID 16970904. Note: A cDNA clone was isolated from Pogostemon cablin and the cDNA was recombinantly expressed in E.coli and this gene was named PatTpsCF2. The encoded protein was shown to be a sesquiterpene synthase that catalyzed the conversion of (2E,6E)-farnesyl diphosphate into germacrene A.
   enzyme: δ-guaiene synthase [Aquilaria crassna], encoded by C3; evidence: PMID 20959422. Note: A cDNA clone was isolated from cultured cells of Aquilaria crassna which were treated with methyl jasmonate (mj). The cDNA was recombinantly expressed in E.coli and the protein was biochemically characterized. This gene was named C3 and was shown to encode an enzyme that catalyzes the conversion of the (2E,6E)-farnesyl diphosphate to form δ-guaiene as the major product. This terpene synthase is shown to produce the guaiene type of sesquiterpenes, which are unique as they are composed of five and seven membered rings. The enzyme has to thus accomplish two cyclization events, one forming the C1 to C10 cyclization and the second one between C2 and C6 to generate the δ-guaiene product.
   enzyme: germacrene A synthase [Tanacetum parthenium], encoded by GAS; evidence: PMID 21620424. Note: A homology-based PCR cloning strategy was used to clone a germacrene A synthase (GAS) from glandular trichomes of Tanacetum parthenium utilizing sequence alignments of published Asteracea sesquiterpene synthases. The identified ORF was cloned into E. coli, recombinant expressed and purified to homogeneity. It could be demonstrated that the Tanacetum parthenium GAS (TpGAS) was able to convert (2E,6E)-farnesyl diphosphate to (+)-germacrene A. In fact, the β-elemene was identified which represents the cope rearranged molecule of (+)-germacrene A. β-Elemene is spontaneously formed under heat due to the hot injection port of GC-MS. TpGAS was highest expressed in glandular trichomes and in flower development states which showed the highest accumulation of parthenolide characterizing it as an glandular trichome specific gene associated with the parthenolide biosynthetic route.
   enzyme: δ-guaiene synthase [Aquilaria crassna], encoded by C2; evidence: PMID 20959422. Note: A cDNA clone was isolated from cultured cells of Aquilaria crassna was treated with methyl jasmonate (mj). The cDNA was recombinantly expressed in E.coli and the protein was biochemically characterized. This gene was named C2 and was shown to encode an enzyme that catalyzes the conversion of the (2E,6E)-farnesyl diphosphate to form δ-guaiene as the major product. This terpene synthase is shown to produce the guaiene type of sesquiterpenes, which are unique as they are composed of five and seven membered rings. The enzyme has to thus accomplish two cyclization events, one forming the C1 to C10 cyclization and the second one between C2 and C6 to generate the δ-guaiene product.
   enzyme: germacrene A synthase [Lactuca sativa], encoded by LTC1; evidence: PMID 12031443. Note: A cDNA clone was isolated from lettuce Lactuca sativa seedling tissues that had infected with fungal red spot disorder. The cDNA was recombinantly expressed in E.coli and the molecular weight of the protein was determined at 64.3 kDa. The protein was shown to catalyze the conversion of (2E,6E)-farnesyl pyrophosphate to germacrene A. Southern hybridization showed that this enzyme differed from LTC2 and that the two did not belong to a big multigene family.
   enzyme: germacrene A synthase [Cichorium intybus], encoded by CiGASsh; evidence: PMID 12011345. Note: A cDNA clone was isolated from Chicory taproots Cichorium intybus. The cDNA was recombinantly expressed in E.coli and the molecular weight of the protein was determined at 64.4 kDa. The protein was shown to catalyze the conversion of (2E,6E)-farnesyl pyrophosphate to germacrene A. The protein is encoded by a gene that has 558 amino acids known as the short (sh) gene
2. (+)-germacrene A => δ-guaiene (RXN-11909)
   enzyme: δ-guaiene synthase [Aquilaria crassna], encoded by C3; evidence: PMID 20959422. Note: A cDNA clone was isolated from cultured cells of Aquilaria crassna which were treated with methyl jasmonate (mj). The cDNA was recombinantly expressed in E.coli and the protein was biochemically characterized. This gene was named C3 and was shown to encode an enzyme that catalyzes the conversion of the (2E,6E)-farnesyl diphosphate to form δ-guaiene as the major product. This terpene synthase is shown to produce the guaiene type of sesquiterpenes, which are unique as they are composed of five and seven membered rings. The enzyme has to thus accomplish two cyclization events, one forming the C1 to C10 cyclization and the second one between C2 and C6 to generate the δ-guaiene product.
   enzyme: δ-guaiene synthase [Aquilaria crassna], encoded by C2; evidence: PMID 20959422. Note: A cDNA clone was isolated from cultured cells of Aquilaria crassna was treated with methyl jasmonate (mj). The cDNA was recombinantly expressed in E.coli and the protein was biochemically characterized. This gene was named C2 and was shown to encode an enzyme that catalyzes the conversion of the (2E,6E)-farnesyl diphosphate to form δ-guaiene as the major product. This terpene synthase is shown to produce the guaiene type of sesquiterpenes, which are unique as they are composed of five and seven membered rings. The enzyme has to thus accomplish two cyclization events, one forming the C1 to C10 cyclization and the second one between C2 and C6 to generate the δ-guaiene product.

Genes (9): f-δsel1, GAS, LTC2, CiGASlo, PatTpsCF2, C3, C2, LTC1, CiGASsh

Identifier: PWY-6669
Pathway class: Sesquiterpenoid Biosynthesis
Expected taxonomic range: Viridiplantae
References: PMID 20959422, 15938144, 11911212, 18404340, 18256503, 16464597

Summary:
Agarwood is the dark resinous heartwood of evergreen trees Aquilaria crassna and Gyrinops which grow in Southeast Asia. Agarwood finds use in medicine and as a fragrant incense. However, the rapid destruction of the habitats where these tree species grow as well as the relentless exploitation of resin from young branches has reduced the availability of this important resource. The resin of these agarwood trees is rich in sesquiterpenoids. The resin is produced as response to an infection by a mold fungus. The incense is prepared from the fragrant compounds which are chromone derivatives of phenylethyl [PMID 15938144], [PMID 11911212]. It has a pleasant aroma that does not have any similar analogues, given its cultural importance in Southeast Asia with mentions of agarwood in ancient texts, it is constantly under demand. The agarwood oil contains benzylacetone or or alpha-gurjunene and (+)-calarene. Inhalation of agarwood oil vapors induced sedation in mice [PMID 18404340]. Extracts from agarwood leaves acts as a laxative in mice [PMID 18256503], [PMID 20699592]. Biotechnological approaches to find alternative means of production of the useful compounds in agarwood are underway. The known medicinal uses are as a digestive, anti-emetic and sedative. The main sesquiterpenoids in the resin are a-guaiene, a-humulene, and d-guaiene among numerous other sesquiterpenoids [PMID 16464597]. The above pathway detailing the metabolic steps leading to the formation of one of the sesquiterpenoids in agarwood, namely δ-guaiene has been elucidated from cell cultures of Aquilaria crassna [PMID 20959422].
